Compound: Fluoroacetate
KEGG compound C06108
Also called: Fluoroacetic acid; Cymonic acid; Gifblaar poison; HFA; UN 2642

Properties:
- Formula: C2H3FO2
- Exact mass: 78.0117
- Mol weight: 78.04

Reactions:
- Hydrofluoric acid + Glycolate <=> Fluoroacetate + H2O (R02857, EC 3.8.1.3)
- Fluoroacetaldehyde + NAD+ + H2O <=> Fluoroacetate + NADH + H+ (R07156, EC 1.2.1.69)
- Fluoroacetyl-CoA + H2O <=> Fluoroacetate + CoA (R09643, EC 3.1.2.29)

Pathways:
- Drug metabolism - other enzymes (map00983)

Cross-references:
- CAS: 144-49-0
- PubChem: 8370
- KNApSAcK: C00001196
- PDB-CCD: FAH[PDBj]
- NIKKAJI: J2.550J
